MNXR198660: galactan 5-O-arabinofuranosyltransferase

Reaction: (Araf)3(Galf)30-Rha-GlcNAc-P-P-C50 (MNXM1366192) + 3 trans,octa-cis-decaprenyl phosphate (MNXM1371455) = 3 trans,octa-cis-decaprenylphospho-beta-D-arabinofuranose (MNXM1372587) + [beta-D-Galf-(1->5)-beta-D-Galf-(1->6)]14-beta-D-Galf-(1->5)-beta-D-Galf-(1->4)-Rha-GlcNAc-P-P-C50 (MNXM728200)
Not balanced or not checked.
EC numbers: 2.4.2.46 (galactan 5-O-arabinofuranosyltransferase)

The same reaction in each source database:
- MetaCyc RXN-11091: [beta-D-Galf-(1->5)-beta-D-Galf-(1->6)]14-beta-D-Galf-(1->5)-beta-D-Galf-(1->4)-Rha-GlcNAc-P-P-C50 + 3 trans,octacis-decaprenylphospho-beta-D-arabinofuranose => (Araf)3(Galf)30-Rha-GlcNAc-P-P-C50 + 3 trans,octacis-decaprenyl phosphate + 3 H+
